EC 2.8.2.8: [heparan sulfate]-glucosamine N-sulfotransferase

Other names: 3'-phosphoadenylyl-sulfate:heparitin N-sulfotransferase; 3'-phosphoadenylyl-sulfate:N-desulfoheparin N-sulfotransferase; 3'-phosphoadenylylsulfate:N-desulfoheparin sulfotransferase; desulfoheparin sulfotransferase; glucosaminyl N-deacetylase/N-sulfotransferase; heparan sulfate 2-N-sulfotransferase; heparan sulfate N-deacetylase/N-sulfotransferase; heparan sulfate N-sulfotransferase; heparan sulfate sulfotransferase; heparin N-sulfotransferase; heparitin sulfotransferase; N-desulfoheparin sulfotransferase; N-heparan sulfate sulfotransferase; N-HSST; PAPS:DSH sulfotransferase; PAPS:N-desulfoheparin sulfotransferase
Class: Transferases (EC 2.-.-.-) > Transferring sulfur-containing groups (EC 2.8.-.-) > Sulfotransferases (EC 2.8.2.-)
Reaction catalysed:
- alpha-D-glucosaminyl-[heparan sulfate](n) + 3'-phosphoadenylyl sulfate = N-sulfo-alpha-D-glucosaminyl-[heparan sulfate](n) + adenosine 3',5'-bisphosphate + 2 H(+)
Rhea reactions: alpha-D-glucosaminyl-[heparan sulfate](n) + 3'-phosphoadenylyl sulfate = N-sulfo-alpha-D-glucosaminyl-[heparan sulfate](n) + adenosine 3',5'-bisphosphate + 2 H(+) (RHEA:21980)
Comments:
- The enzyme also catalyzes the sulfation of chondroitin 4-sulfate and dermatan sulfate, but to a much more limited extent.
- Formerly EC 2.8.2.12.
Pathways recorded on its proteins:
- Glycan metabolism; heparan sulfate biosynthesis (14)
- Glycan metabolism; heparin biosynthesis (11)
- [Isoform 1] (2)

Swiss-Prot proteins (15 in 9 organisms):
- Bos taurus (Bovine): NDST2 (O97583)
- Caenorhabditis briggsae: hst-1 (Q60V90)
- Caenorhabditis elegans: hst-1 (Q966W3)
- Drosophila melanogaster (Fruit fly): sfl (Q9V3L1)
- Homo sapiens (Human): NDST1 (P52848), NDST2 (P52849), NDST3 (O95803), NDST4 (Q9H3R1)
- Mus musculus (Mouse): Ndst1 (Q3UHN9), Ndst2 (P52850), Ndst3 (Q9EQH7), Ndst4 (Q9EQW8)
- Rattus norvegicus (Rat): Ndst1 (Q02353)
- Xenopus laevis (African clawed frog): ndst1 (Q6GQK9)
- Xenopus tropicalis (Western clawed frog) (Silurana tropicalis): ndst1 (Q5U4X8)
